MNXR192680: reaction in the MetaNetX namespace

Reaction: 2,3-O-phytanyl-sn-glycero-1-phosphoserine = CO2 + 2,3-bis-O-phytanyl-sn-glycero-1-phosphoethanolamine
Not balanced or not checked.
Compounds:
- 2,3-O-phytanyl-sn-glycero-1-phosphoserine (MNXM1106785; biggM:dpgps)
- CO2 (MNXM13; chebi:16526), CO2, charge 0, SMILES O=C=O
- 2,3-bis-O-phytanyl-sn-glycero-1-phosphoethanolamine (MNXM6673; metacycM:CPD-15258), C45H94NO6P, charge 0, SMILES CC(C)CCC[C@@H](C)CCC[C@@H](C)CCC[C@@H](C)CCOC[C@@H](COP(=O)([O-])OCC[NH3+])OCC[C@H](C)CCC[C@H](C)CCC[C@H](C)CCCC(C)C

The same reaction in each source database:
- BiGG ASD: CO2 CO2 + 2,3-O-phytanyl-sn-glycero-1-phosphoethanolamine = H+ + 2,3-O-phytanyl-sn-glycero-1-phosphoserine
